Regulon: PdhR regulon
Organism: Erwinia carotovora subsp. atroseptica SCRI1043
Source: RegPrecise 3
Regulator type: Transcription factor
Regulation mode: repressor
Size: 5 genes in 2 operons
Method: comparative genomics reconstruction; positions are relative to the first gene's start codon
Biological process: Pyruvate metabolism
Effector: Pyruvate
Regulator family: GntR/Others
Regulator locus tag: ECA3790
Regulog: PdhR - Enterobacteriales

Regulated operons:
- ndh. Site: AATTTTGGTATGACCAAATAA at -137 (score 6.4). Genes: ndh (ECA1815): NADH dehydrogenase.
- pdhR-aceE-aceF-lpdA. Site: GAAATTGGTATTACCAATTGA at -51 (score 6.8). Genes: pdhR (ECA3790): Transcriptional repressor for pyruvate dehydrogenase complex, GntR family; aceE (ECA3789): Pyruvate dehydrogenase E1 component (EC 1.2.4.1); aceF (ECA3788): Dihydrolipoamide acetyltransferase component of pyruvate dehydrogenase complex (EC 2.3.1.12); lpdA (ECA3787): Dihydrolipoamide dehydrogenase of pyruvate dehydrogenase complex (EC 1.8.1.4) @ Dihydrolipoamide dehydrogenase (EC 1.8.1.4).
